c1ql4l (ZFIN:ZDB-GENE-040724-89)
GO-CAM causal activity model. Organism: Danio rerio.

Annotated activities:
- c1ql4l has cysteine-type endopeptidase inhibitor activity involved in apoptotic process [PMID 18514183]
- c1ql4l acts causally upstream of or within defense response to bacterium [PMID 18514183]
- c1ql4l acts causally upstream of or within negative regulation of apoptotic process [PMID 18514183]
- c1ql4l acts causally upstream of or within blood vessel morphogenesis [PMID 18514183]
- c1ql4l acts causally upstream of or within negative regulation of mitotic cell cycle [PMID 18514183]